Curated chemical-gene interactions, Comparative Toxicogenomics Database
Organism: Mus musculus

The compound results in decreased expression of mRNA:
- Ahr (PMID 20478378)
- Eps8 (PMID 19799886)
- Lrrk2 (PMID 38857675)

The compound results in decreased expression of protein:
- Ahr (PMID 20478378)
- Eps8 (PMID 19799886)

Interactions in context:
- the compound inhibits the reaction [CAT protein promotes the reaction [SP1 protein binds to AHR promoter]] (PMID 21569840)
- the compound inhibits the reaction [[CAT protein promotes the reaction [SP1 protein binds to AHR promoter]] which results in increased expression of AHR mRNA] (PMID 21569840, 21569840)
- the compound inhibits the reaction [CAT protein results in increased expression of AHR mRNA] (PMID 21569840)
- the compound inhibits the reaction [SP1 protein binds to AHR promoter] (PMID 20478378, 21569840)
- the compound inhibits the reaction [[SP1 protein binds to AHR promoter] which results in increased expression of AHR mRNA] (PMID 21569840, 21569840)
- the compound inhibits the reaction [TGFB1 protein results in increased expression of CDKN2A mRNA alternative form] (PMID 23940569)
- the compound inhibits the reaction [Manganese results in increased expression of LRRK2 mRNA] (PMID 38857675)
- the compound inhibits the reaction [Manganese results in increased expression of LRRK2 protein] (PMID 38857675)

Compound: mithramycin A (MeSH C066851)
